RGS2: innate immunity interactions
Curated in InnateDB. Organism: Homo sapiens.

- ELAVL1 interacts with RGS2 (physical association; RGS2 rna). coimmunoprecipitation, fibroblast, lung cell line, PMID 19289500